# (+)-3-Carene
KEGG compound C11382
Also called: Isodiprene; (+)-Car-3-ene; (1S,6R)-3,7,7-Trimethylbicyclo[4.1.0]hept-3-ene

Properties
  Formula: C10H16
  Exact mass: 136.1252
  Mol weight: 136.23

Reactions
  Geranyl diphosphate <=> (+)-3-Carene + Diphosphate (R09963, EC 4.2.3.107)

Pathways
  Monoterpenoid biosynthesis (map00902)
  Metabolic pathways (map01100)
  Biosynthesis of secondary metabolites (map01110)

Classification
  Lipids > PR  Prenol lipids > PR01 Isoprenoids > PR0102 C10 isoprenoids (monoterpenes) > PR010212 Bicyclic monoterpenoids
  Phytochemical compounds > Terpenoids > Monoterpenoids (C10) > Cyclic monoterpenes

Cross-references
  CAS: 498-15-7
  PubChem: 13556
  LIPIDMAPS: LMPR0102120021
  KNApSAcK: C00011044 C00011045
  NIKKAJI: J182.246B
